Curated chemical-gene interactions, Comparative Toxicogenomics Database
Organism: Rattus norvegicus

Effects on cell and tissue processes:
- the compound inhibits the reaction [Calcimycin results in increased leukotriene B4 biosynthetic process], in Lung (PMID 22059882)

Compound: 3-(3-tert-butylsulfanyl-1-(4-(6-ethoxypyridin-3-yl)benzyl)-5-(5-methylpyridin-2-ylmethoxy)-1H-indol-2-yl)-2,2-dimethylpropionic acid (MeSH C552410)
